Reaction: 2 Peptides-holder (MNXM1091371) = Oligopeptide (MNXM96973) + H2O (WATER)
Not balanced or not checked.
Compounds:
- Peptides-holder (MNXM1091371; seedM:cpd36163), C2H3NO2*2, charge 0, SMILES [*][NH2+][C@@H]([*])C(=O)[O-]
- Oligopeptide (MNXM96973; keggC:C00098), C4H6N2O3*2, charge 0, SMILES [*]C(N)C(=O)NC([*])C(=O)O
- H2O (WATER; mnx:WATER), H2O, charge 0, SMILES [H]O[H]

The same reaction in each source database:
- ModelSEED: H2O + OLIGOPEPTIDES = 2 Peptides-holder

Names: oligopeptidase B; neurolysin; oligopeptidase A
EC numbers: 3.4.21.83 (oligopeptidase B); 3.4.24.16 (neurolysin); 3.4.24.70 (oligopeptidase A)
Source identifiers: ModelSEED rxn42199
MetaNetX MNXR184481
